Abnormalities in the signaling pathway that exacerbate type I IFN responses
“Abnormalities of the Type I Interferon signaling pathway in Lupus autoimmunity”. Stefania Gallucci, et al. Cytokine. ;146:155633-155633. PMC8475157, F1

Highlighted are identified components of the signaling pathway downstream of the Interferon-alpha/beta receptor (IFNAR) and Toll-like receptor pathways that, when deregulated, contribute to the pathogenesis of SLE. Polymorphisms associated with SLE are indicated in bold and underlined. Genes that have upregulated/downregulated expressions are indicated with green/red arrows, respectively.

Candidate Homo sapiens genes, from OCR of the figure and alias matching: ETS1, TYK2, STAT1, STAT4, STAT2, IRF5, IRF7, JAK1, IRF9, IRF1, IRF8
Candidate Mus musculus genes, from OCR of the figure and alias matching: Ets1, Tyk2, Stat1, Stat4, Ifna, Stat2, Irf5, Irf7, Jak1, Irf9, Irf1, Irf8
